BASH: pathway-derived functional interactions
Reactome functional interaction network. Organism: Homo sapiens.

BASH acts on [activation] GRB2, SHC1.
BASH is functionally linked, without direction, to [same complex, same reaction, shared input] JAK2.
BASH is functionally linked, without direction, to [same complex, shared input] BCR/ABL FUSION, CD79A, CD79B.